# Complement factor B (CFB, UniProt P00751)

Organism: Homo sapiens
EC: 3.4.21.47

## Reactions it takes part in
Complement factor B => C3C5 convertase (1) + Complement factor B-a

## Regulation
Complement factor D activates (+) Complement factor B
Complement factor B activates (+) [Complement factor B:Complement C3:Water]
[Water:Complement C3] activates (+) [Complement factor B:Complement C3:Water]
Magnesium activates (+) [Complement factor B:Complement C3:Water]
[Complement factor B:Complement C3:Water] activates (+) [Complement factor B:Complement C3b]
[Complement factor B:Complement C3:Water] activates (+) Complement C3a
[Complement factor B:Complement C3b] activates (+) [Complement factor B-b:Complement C3b]

## Function
Factor B which is part of the alternate pathway of the complement system is cleaved by factor D into 2 fragments: Ba and Bb. Bb, a serine protease, then combines with complement factor 3b to generate the C3 or C5 convertase. It has also been implicated in proliferation and differentiation of preactivated B-lymphocytes, rapid spreading of peripheral blood monocytes, stimulation of lymphocyte blastogenesis and lysis of erythrocytes. Ba inhibits the proliferation of preactivated B-lymphocytes.